2 Acetyl-CoA = CoA + Acetoacetyl-CoA ( Butanoate metabolism )
Source: INOH, through Pathway Commons. Organism: Homo sapiens.
Genes (2): ACAT1, ACAT2
Small molecules (3): acetoacetyl-CoA; acetyl-CoA; coenzyme A
Pathway Commons derived these pairs by rule from the database's reactions. Any PMIDs belong to those reactions, and may not test the pair. Where INOH names a whole class, such as kinases, every member is listed, tested or not.

Relations between its molecules:
Each of acetoacetyl-CoA, coenzyme A, acetyl-CoA is consumed under control of ACAT1, ACAT2.
Each of acetoacetyl-CoA, coenzyme A is used to produce acetyl-CoA.
acetyl-CoA is used to produce acetoacetyl-CoA, coenzyme A.
Each of ACAT1, ACAT2 controls production of acetoacetyl-CoA, acetyl-CoA, coenzyme A.
acetoacetyl-CoA reacts with coenzyme A.